Organism: Bos taurus
Type: enzyme
EC: 3.1.3.11
General function: Carbohydrate transport and metabolism
Specific function: Catalyzes the hydrolysis of fructose 1,6-bisphosphate to fructose 6-phosphate in the presence of divalent cations and probably participates in glycogen synthesis from carbohydrate precursors, such as lactate.

## Associated metabolites
Fructose 6-phosphate; Magnesium; Fructose 1,6-bisphosphate; Phosphate

## Pathways
Carbohydrate biosynthesis; Gluconeogenesis (SMP0087223)

Protein: Fructose-1,6-bisphosphatase isozyme 2 (gene FBP2, UniProt Q2KJJ9, BMDBP00150)